Organism: Homo sapiens

Regulation collected from pathway and interaction resources:
AR (Androgen receptor) regulates transcription of [this gene product] [HTRIdb; PMID 20610535]
FOXP3 (Forkhead box protein P3) regulates transcription of [this gene product] [HTRIdb; PMID 20554955]

Intercellular roles and location: intracellular

Target: CRYBG3
Identifier: Q68DQ2
Protein name: Very large A-kinase anchor protein